Peripheral metabolic regulation by kisspeptin
The Emerging Role(s) for Kisspeptin in Metabolism in Mammals. Andrew Wolfe, et al. Front Endocrinol (Lausanne). 2018;9:184. PMC5928256, F3

Peripheral metabolic regulation by kisspeptin. An overview of kisspeptin regulatory pathways is discussed in this review. Red lines indicate putative suppressive effects. Green lines indicate putative stimulatory effects. Solid lines indicate that specific experimental evidence is provided to support the pathway. Dashed lines indicate a speculative pathway based on the available evidence. KP indicates targets for which pharmacological roles for kisspeptin have been proposed. Figure of brain adapted from Dreamstime.com.
